Pathway: LPS lipid A biosynthesis
Organism: Azotobacter vinelandii (strain DJ / ATCC BAA-1303)

Class: Bacterial outer membrane biogenesis

Member: Bifunctional protein GlmU, gene glmU (Avin_51920), UniProt C1DMJ0, EC 2.7.7.23, 2.3.1.157
  alpha-D-glucosamine 1-phosphate + acetyl-CoA = N-acetyl-alpha-D-glucosamine 1-phosphate + CoA + H(+) [RHEA:13725]
  N-acetyl-alpha-D-glucosamine 1-phosphate + UTP + H(+) = UDP-N-acetyl-alpha-D-glucosamine + diphosphate [RHEA:13509]
  Cofactors: Mg(2+)
  Location: Cytoplasm
  Evidence for the pathway: by sequence model
Member: Lipid-A-disaccharide synthase, gene lpxB (Avin_38860), UniProt C1DST3, EC 2.4.1.182
  a lipid X + a UDP-2-N,3-O-bis[(3R)-3-hydroxyacyl]-alpha-D-glucosamine = a lipid A disaccharide + UDP + H(+) [RHEA:67828]
  Evidence for the pathway: by sequence model
